Alternative Lengthening of Telomeres (ALT)

Organism: Homo sapiens
Source: Reactome R-HSA-9006821

Parent pathway: Diseases of Telomere Maintenance
Sub-pathways:
- Defective Inhibition of DNA Recombination at Telomere

Alternative lengthening of telomeres (ALT) is a homologous recombination repair-directed telomere synthesis that takes place in 5-15% of tumors. ALT positive tumors often harbor loss-of-function mutations in ATRX (Alpha thalassemia mental retardation X-linked) or, more rarely, DAXX (Death domain-associated protein 6) chromatin remodeling factors, which may act to inhibit DNA recombination at telomere ends (reviewed by Gocha et al. 2013). The nuclear receptor complex NuRD-ZNF827 contributes to the recruitment of homologous recombination (HR) machinery to telomeres (Conomos et al. 2014). ALT is most prevalent in subsets of sarcomas, including osteosarcomas and some soft tissue sarcomas, brain cancers and neuroblastomas (Heaphy et al. 2011, Arora and Azzalin 2015). For review, please refer to Nabetani and Ishikawa 2011, Pickett and Reddel 2015, Verma and Greenberg 2016, Amorim et al. 2016, Sommer and Royle 2020, Zhang and Zou 2020.
References, PMID: 27657132, 21888887, 27222516, 32175073, 20937668, 26158306, 32012790, 26581522, 25150861, 23219603

Genes (sub-pathways included) (2): ATRX, DAXX